Pathway: L-histidine biosynthesis
Organism: Shigella boydii serotype 4 (strain Sb227)

Class: Amino-acid biosynthesis

Sub-pathway: L-histidine from 5-phospho-alpha-D-ribose 1-diphosphate
Step 1 of 9: ATP phosphoribosyltransferase, gene hisG (SBO_0845), UniProt Q323J3, EC 2.4.2.17
  1-(5-phospho-beta-D-ribosyl)-ATP + diphosphate = 5-phospho-alpha-D-ribose 1-diphosphate + ATP [RHEA:18473]
  Cofactors: Mg(2+)
  Regulation: Feedback inhibited by histidine.
  Location: Cytoplasm
  Function: Catalyzes the condensation of ATP and 5-phosphoribose 1-diphosphate to form N'-(5'-phosphoribosyl)-ATP (PR-ATP). Has a crucial role in the pathway because the rate of histidine biosynthesis seems to be controlled primarily by regulation of HisG enzymatic activity.
  Evidence for the pathway: by sequence model
Step 4 of 9: 1-(5-phosphoribosyl)-5-[(5-phosphoribosylamino)methylideneamino] imidazole-4-carboxamide isomerase, gene hisA (SBO_0850), UniProt Q323I8, EC 5.3.1.16
  1-(5-phospho-beta-D-ribosyl)-5-[(5-phospho-beta-D-ribosylamino)methylideneamino]imidazole-4-carboxamide = 5-[(5-phospho-1-deoxy-D-ribulos-1-ylimino)methylamino]-1-(5-phospho-beta-D-ribosyl)imidazole-4-carboxamide [RHEA:15469]
  Location: Cytoplasm
  Evidence for the pathway: by sequence model
Step 5 of 9: Imidazole glycerol phosphate synthase subunit HisF, gene hisF (SBO_0851), UniProt Q323I7, EC 4.3.2.10
  5-[(5-phospho-1-deoxy-D-ribulos-1-ylimino)methylamino]-1-(5-phospho-beta-D-ribosyl)imidazole-4-carboxamide + L-glutamine = D-erythro-1-(imidazol-4-yl)glycerol 3-phosphate + 5-amino-1-(5-phospho-beta-D-ribosyl)imidazole-4-carboxamide + L-glutamate + H(+) [RHEA:24793]
  Location: Cytoplasm
  Evidence for the pathway: by sequence model
Step 5 of 9: Imidazole glycerol phosphate synthase subunit HisH, gene hisH (SBO_0849), UniProt Q323I9, EC 4.3.2.10, 3.5.1.2
  5-[(5-phospho-1-deoxy-D-ribulos-1-ylimino)methylamino]-1-(5-phospho-beta-D-ribosyl)imidazole-4-carboxamide + L-glutamine = D-erythro-1-(imidazol-4-yl)glycerol 3-phosphate + 5-amino-1-(5-phospho-beta-D-ribosyl)imidazole-4-carboxamide + L-glutamate + H(+) [RHEA:24793]
  L-glutamine + H2O = L-glutamate + NH4(+) [RHEA:15889]
  Location: Cytoplasm
  Evidence for the pathway: by sequence model
Step 7 of 9: Histidinol-phosphate aminotransferase, gene hisC (SBO_0847), UniProt Q323J1, EC 2.6.1.9
  L-histidinol phosphate + 2-oxoglutarate = 3-(imidazol-4-yl)-2-oxopropyl phosphate + L-glutamate [RHEA:23744]
  Cofactors: pyridoxal 5'-phosphate
  Evidence for the pathway: by sequence model
Step 9 of 9: Histidinol dehydrogenase, gene hisD (SBO_0846), UniProt Q323J2, EC 1.1.1.23
  L-histidinol + 2 NAD(+) + H2O = L-histidine + 2 NADH + 3 H(+) [RHEA:20641]
  Cofactors: Zn(2+)
  Evidence for the pathway: by sequence model
